Relations of Homo sapiens OR10Z1 in Comparative Toxicogenomics Database, through Pathway Commons
Gene-to-gene relations here were derived automatically, often by joining two papers through a shared chemical. They need not mean that one gene acts on the other.

OR10Z1 is affected by CGP 52608 [PMID 28238834]; Resveratrol [PMID 23557933]; aflatoxin B1 [PMID 27153756]; benzo[a]pyrene [PMID 27901495]; butanal [PMID 30002397]; heptanal [PMID 30002397]; hexanal [PMID 30002397]; nonanal [PMID 30002397]; octanal [PMID 30002397]; pentanal [PMID 30002397]; propanal [PMID 30002397].
OR10Z1 is in a complex with RORA.